Organism: Rattus norvegicus
Source: CORUM 5.0

Subunits:
- Shank1
- Sharpin

Complex: Sharpin-Shank1 complex